Organism: Prochlorococcus marinus subsp. pastoris (strain CCMP1986 / NIES-2087 / MED4)

Sub-pathway: protein N(6)-(lipoyl)lysine from octanoyl-[acyl-carrier-protein]
Step 1 of 2: Octanoyltransferase, gene lipB (PMM0401), UniProt Q7V2R8, EC 2.3.1.181
  octanoyl-[ACP] + L-lysyl-[protein] = N(6)-octanoyl-L-lysyl-[protein] + holo-[ACP] + H(+) [RHEA:17665]
  Location: Cytoplasm
  Function: Catalyzes the transfer of endogenously produced octanoic acid from octanoyl-acyl-carrier-protein onto the lipoyl domains of lipoate-dependent enzymes. Lipoyl-ACP can also act as a substrate although octanoyl-ACP is likely to be the physiological substrate.
  Evidence for the pathway: by sequence model
Step 2 of 2: Lipoyl synthase 1, gene lipA1 (PMM1514), UniProt Q7UZY1, EC 2.8.1.8
  [[Fe-S] cluster scaffold protein carrying a second [4Fe-4S](2+) cluster] + N(6)-octanoyl-L-lysyl-[protein] + 2 oxidized [2Fe-2S]-[ferredoxin] + 2 S-adenosyl-L-methionine + 4 H(+) = [[Fe-S] cluster scaffold protein] + N(6)-[(R)-dihydrolipoyl]-L-lysyl-[protein] + 4 Fe(3+) + 2 hydrogen sulfide + 2 5'-deoxyadenosine + 2 L-methionine + 2 reduced [2Fe-2S]-[ferredoxin] [RHEA:16585]
  Cofactors: [4Fe-4S] cluster
  Location: Cytoplasm
  Evidence for the pathway: by sequence model
Step 2 of 2: Lipoyl synthase 2, gene lipA2 (PMM1096), UniProt Q7V0Z8, EC 2.8.1.8
  [[Fe-S] cluster scaffold protein carrying a second [4Fe-4S](2+) cluster] + N(6)-octanoyl-L-lysyl-[protein] + 2 oxidized [2Fe-2S]-[ferredoxin] + 2 S-adenosyl-L-methionine + 4 H(+) = [[Fe-S] cluster scaffold protein] + N(6)-[(R)-dihydrolipoyl]-L-lysyl-[protein] + 4 Fe(3+) + 2 hydrogen sulfide + 2 5'-deoxyadenosine + 2 L-methionine + 2 reduced [2Fe-2S]-[ferredoxin] [RHEA:16585]
  Cofactors: [4Fe-4S] cluster
  Location: Cytoplasm
  Evidence for the pathway: by sequence model

Pathway: protein lipoylation via endogenous pathway (protein modification) in Prochlorococcus marinus subsp. pastoris (strain CCMP1986 / NIES-2087 / MED4).
